Organism: Plasmodium falciparum 3D7
Source: Malaria Parasite Metabolic Pathways (MPMP)

Proteins in the map (part 1 of 2):
- PF3D7_0104300: ubiquitin carboxyl-terminal hydrolase 1, putative
- PF3D7_0105700: asparagine-rich antigen Pfa35-2
- PF3D7_0107000: centrin-1
- PF3D7_0109800: phenylalanyl-tRNA synthetase alpha subunit
- PF3D7_0110400: DNA-directed RNA polymerase II subunit RPB9, putative
- PF3D7_0110500: bromodomain protein 3, putative; bdp3
- PF3D7_0114100: Pfmc-2TM Maurer's cleft two transmembrane protein
- PF3D7_0201800: knob associated heat shock protein 40
- PF3D7_0201900: erythrocyte membrane protein 3
- PF3D7_0202500: early transcribed membrane protein 2
- PF3D7_0204700: Sugar transporter
- PF3D7_0205500: DNA-directed RNA polymerase II 16 kDa subunit, putative
- PF3D7_0205900: 26S proteasome regulatory subunit RPN1, putative
- PF3D7_0206700: adenylosuccinate lyase
- PF3D7_0206800: merozoite surface protein 2
- PF3D7_0207500: serine repeat antigen 6
- PF3D7_0207600: serine repeat antigen 5
- PF3D7_0213100: protein SIS1
- PF3D7_0214000: T-complex protein 1 subunit theta
- PF3D7_0215700: DNA-directed RNA polymerase II subunit RPB2
- PF3D7_0217800: 40S ribosomal protein S26
- PF3D7_0219400: ribosome associated membrane protein RAMP4, putative
- PF3D7_0219600: replication factor c subunit 1
- PF3D7_0302200: cytoadherence linked asexual protein 3.2
- PF3D7_0302700: CDGSH iron-sulfur domain-containing protein, putative
- PF3D7_0302900: exportin-1, putative
- PF3D7_0303200: lipin, putative
- PF3D7_0303500: spindle pole body protein, putative
- PF3D7_0303800: IBR domain protein, putative
- PF3D7_0306900: 40S ribosomal protein S23, putative
- PF3D7_0307100: 40S ribosomal protein S12, putative
- PF3D7_0307200: 60S ribosomal protein L7, putative
- PF3D7_0308200: T-complex protein 1 subunit eta
- PF3D7_0308500: activator of Hsp90 ATPase, putative
- PF3D7_0308600: pre-mRNA-processing factor 19, putative
- PF3D7_0309000: dual specificity protein phosphatase
- PF3D7_0309600: 60S acidic ribosomal protein P2
- PF3D7_0310300: phosphoglycerate mutase, putative
- PF3D7_0310600: SAC3/GNAP family-related protein, putative
- PF3D7_0312800: 60S ribosomal protein L26, putative
- PF3D7_0316300: inorganic pyrophosphatase
- PF3D7_0316800: 40S ribosomal protein S15A, putative
- PF3D7_0317500: kinesin-5
- PF3D7_0317600: 40S ribosomal protein S11, putative
- PF3D7_0318200: DNA-directed RNA polymerase II subunit RPB1
- PF3D7_0320800: ATP-dependent RNA helicase DDX6
- PF3D7_0321500: peptidase, putative
- PF3D7_0322000: peptidyl-prolyl cis-trans isomerase
- PF3D7_0323500: survival motor neuron-like protein
- PF3D7_0401800: Plasmodium exported protein (PHISTb), unknown function
- PF3D7_0402000: Plasmodium exported protein (PHISTa), unknown function
- PF3D7_0405400: pre-mRNA-processing-splicing factor 8, putative
- PF3D7_0406100: V-type proton ATPase subunit B
- PF3D7_0406200: parasitophorous vacuole membrane protein s16; sexual stage-specific protein s16
- PF3D7_0409800: zinc finger protein, putative
- PF3D7_0412100: ribosomal protein s12, mitochondrial, mtrps12
- PF3D7_0413600: 26S protease regulatory subunit 6B, putative; 26S proteasome AAA-ATPase subunit RPT3
- PF3D7_0416400: histone acetyltransferase, putative
- PF3D7_0417500: memo-like protein
- PF3D7_0418200: eukaryotic translation initiation factor 3 subunit m, putative
- PF3D7_0419800: 60S ribosomal protein L7ae/L30e, putative
- PF3D7_0420000: zinc finger protein, putative
- PF3D7_0420300: AP2 domain transcription factor
- PF3D7_0420400: ribosome-recycling factor
- PF3D7_0422400: 40S ribosomal protein S19
- PF3D7_0424600: plasmodium exported protein (phistb)
- PF3D7_0501000: Plasmodium exported protein, unknown function
- PF3D7_0501800: chromatin assembly factor 1 subunit a CAF1A
- PF3D7_0503300: serine/arginine-rich splicing factor 12
- PF3D7_0503400: actin-depolymerizing factor 1
- PF3D7_0503800: 60S ribosomal protein L31
- PF3D7_0505500: DNA mismatch repair protein MSH6, putative
- PF3D7_0505800: small ubiquitin-related modifier
- PF3D7_0507100: 60S ribosomal protein L4
- PF3D7_0507600: protein caf40, putative
- PF3D7_0510500: topoisomerase I
- PF3D7_0511500: RNA pseudouridylate synthase, putative
- PF3D7_0512200: glutathione synthetase
- PF3D7_0512700: orotate phosphoribosyltransferase
- PF3D7_0515700: glideosome-associated protein 40, putative
- PF3D7_0516800: AP2 domain transcription factor AP2-O2, putative
- PF3D7_0516900: 60S ribosomal protein L2
- PF3D7_0517000: 60S ribosomal protein L12, putative
- PF3D7_0517300: serine/arginine-rich splicing factor 1
- PF3D7_0517400: FACT complex subunit SPT16, putative
- PF3D7_0518200: SWIB/MDM2 domain-containing protein
- PF3D7_0518300: proteasome subunit beta type-1, putative
- PF3D7_0519400: 40S ribosomal protein S24
- PF3D7_0522800: pre-mRNA-splicing factor BUD31, putative
- PF3D7_0526200: ADP-ribosylation factor GTPase-activating protein 2
- PF3D7_0527000: DNA replication licensing factor MCM3, putative
- PF3D7_0527200: ubiquitin carboxyl-terminal hydrolase 14
- PF3D7_0529500: cell cycle regulator protein, putative
- PF3D7_0532300: Plasmodium exported protein (PHISTb), unknown function
- PF3D7_0532400: lysine-rich membrane-associated PHISTb protein
- PF3D7_0602600: sac3 domain-containing protein, putative
- PF3D7_0606700: coatomer alpha subunit, putative
- PF3D7_0606900: glutaredoxin-like protein
- PF3D7_0607000: translation initiation factor IF-2, putative
- PF3D7_0608500: proteasome subunit alpha type-2, putative
- PF3D7_0608700: T-complex protein 1 subunit zeta
- PF3D7_0610400: histone H3
- PF3D7_0610900: transcription elongation factor SPT5, putative
- PF3D7_0611400: swi/snf-related matrix-associated actin-dependent regulator of chromatin
- PF3D7_0612200: leucine-rich repeat protein
- PF3D7_0613700: syntaxin binding protein, putative
- PF3D7_0614500: 60S ribosomal protein L19
- PF3D7_0615400: ribonuclease, putative
- PF3D7_0616200: kinetochore protein NDC80, putative
- PF3D7_0617800: histone H2A
- PF3D7_0617900: histone H3 variant
- PF3D7_0619400: cell division cycle protein 48 homologue, putative
- PF3D7_0621200: pyridoxine biosynthesis protein PDX1
- PF3D7_0621800: nascent polypeptide-associated complex subunit alpha, putative
- PF3D7_0622800: leucine--tRNA ligase, putative
- PF3D7_0623100: nuclear polyadenylated rna-binding protein nab2
- PF3D7_0623600: splicing factor-like protein, putative
- PF3D7_0623900: ribonuclease H2 subunit A, putative
- PF3D7_0624000: hexokinase
- PF3D7_0624600: iswi chromatin-remodeling complex atpase
- PF3D7_0627800: acetyl-CoA synthetase
- PF3D7_0629200: DnaJ protein, putative
- PF3D7_0629700: SET domain protein, putative
- PF3D7_0702400: small exported membrane protein 1
- PF3D7_0702500: Plasmodium exported protein, unknown function
- PF3D7_0703500: erythrocyte membrane-associated antigen
- PF3D7_0704400: phosphoinositide-binding protein, putative
- PF3D7_0705400: DNA replication licensing factor MCM7
- PF3D7_0705700: 40S ribosomal protein S29, putative
- PF3D7_0707300: rhoptry-associated membrane antigen
- PF3D7_0707700: E3 ubiquitin-protein ligase, putative
- PF3D7_0708100: DNA-directed RNA polymerases I, II, and III subunit RPABC5, putative
- PF3D7_0708400: heat shock protein 90
- PF3D7_0708500: heat shock protein 86 family protein
- PF3D7_0710600: 60S ribosomal protein L34
- PF3D7_0714000: histone H2B variant
- PF3D7_0714500: transcription elongation factor s-II, putative
- PF3D7_0715600: GTP-binding translation elongation factor tu family protein, putative
- PF3D7_0716800: eukaryotic translation initiation factor 3 subunit I, putative
- PF3D7_0719300: actin-related protein arp6
- PF3D7_0719700: 40S ribosomal protein S10, putative
- PF3D7_0721600: 40S ribosomal protein S5, putative
- PF3D7_0722400: OBG-like ATPase 1, putative
- PF3D7_0724600: protein kinase, putative
- PF3D7_0727400: proteasome subunit alpha type-5, putative
- PF3D7_0728000: eukaryotic translation initiation factor 2 subunit alpha, putative
- PF3D7_0729000: signal recognition particle subunit SRP9
- PF3D7_0729400: ribosome biogenesis protein BRX1 homolog, putative
- PF3D7_0730900: EMP1-trafficking protein
- PF3D7_0731300: Plasmodium exported protein (PHISTb), unknown function
- PF3D7_0731600: acyl-CoA synthetase
- PF3D7_0801000: Plasmodium exported protein PHISTc
- PF3D7_0801700: sentrin-specific protease 2, putative
- PF3D7_0801800: mannose-6-phosphate isomerase, putative
- PF3D7_0803000: peptidyl-prolyl cis-trans isomerase
- PF3D7_0803200: filament assembling protein, putative
- PF3D7_0803700: tubulin gamma chain
- PF3D7_0803800: proteasome subunit beta type-4
- PF3D7_0804900: GTPase-activating protein, putative
- PF3D7_0805700: serine/threonine protein kinase, FIKK family
- PF3D7_0807300: ras-related protein Rab-18
- PF3D7_0807800: 26S proteasome regulatory subunit RPN10, putative
- PF3D7_0807900: tyrosine--tRNA ligase
- PF3D7_0809900: jmjc domain-containing protein 1, putative
- PF3D7_0810600: ATP-dependent RNA helicase dbp1, putative
- PF3D7_0810800: hydroxymethyldihydropterin pyrophosphokinase-dihydropteroate synthase
- PF3D7_0812220: GTP-binding protein YihA3
- PF3D7_0812400: karyopherin alpha
- PF3D7_0812500: RNA-binding protein, putative
- PF3D7_0813600: translation initiation factor SUI1, putative
- PF3D7_0813900: 40S ribosomal protein S16, putative
- PF3D7_0814000: 60S ribosomal protein L13-2, putative
- PF3D7_0814200: DNA/RNA-binding protein Alba 1
- PF3D7_0815200: importin beta, putative
- PF3D7_0815600: eukaryotic translation initiation factor 3 subunit G, putative
- PF3D7_0815800: vacuolar protein sorting-associated protein 9, putative
- PF3D7_0816600: chaperone protein ClpB1
- PF3D7_0817300: conserved Plasmodium protein, unknown function, asparagine-rich antigen
- PF3D7_0817900: high mobility group protein B2
- PF3D7_0818200: 14-3-3 protein
- PF3D7_0818900: PfHsp70-1
- PF3D7_0819900: U6 snRNA-associated Sm-like protein LSm3, putative
- PF3D7_0820000: helicase SRCAP, putative Snf2-related CBP activator, putative
- PF3D7_0821700: 60S ribosomal protein L22, putative
- PF3D7_0823200: RNA-binding protein, putative
- PF3D7_0823800: DnaJ protein, putative
- PF3D7_0826700: receptor for activated c kinase
- PF3D7_0827800: SET domain protein, putative
- PF3D7_0827900: protein disulfide isomerase
- PF3D7_0831700: PfHsp70-x
- PF3D7_0903400: ATP-dependent RNA helicase ddx60, putative
- PF3D7_0903700: alpha tubulin 1
- PF3D7_0903900: 60S ribosomal protein L32
- PF3D7_0904700: bacterial histone-like protein
- PF3D7_0904800: replication protein A1, small fragment
- PF3D7_0905900: coatomer subunit beta, putative
- PF3D7_0906100: vacuolar protein sorting-associated protein 46, putative
- PF3D7_0906300: Maf-like protein, putative
- PF3D7_0906600: zinc finger protein, putative
- PF3D7_0907400: ATP-dependent protease ATPase subunit ClpY
- PF3D7_0907600: translation initiation factor SUI1, putative
- PF3D7_0910900: DNA primase large subunit, putative
- PF3D7_0913200: elongation factor 1-beta
- PF3D7_0915200: ribonuclease H2 subunit C, putative
- PF3D7_0915400: ATP-dependent 6-phosphofructokinase
- PF3D7_0916700: RNA-binding protein musashi, putative
- PF3D7_0917600: pre-mRNA-splicing factor ATP-dependent RNA helicase PRP43, putative
- PF3D7_0917900: PfHsp70-2
- PF3D7_0918000: glideosome-associated protein 50 secreted acid phosphatase
- PF3D7_0919000: nucleosome assembly protein
- PF3D7_0919800: TLD domain-containing protein
- PF3D7_0920800: inosine-5'-monophosphate dehydrogenase
- PF3D7_0922200: S-adenosylmethionine synthetase
- PF3D7_0922500: phosphoglycerate kinase
- PF3D7_0922700: pre-mRNA-splicing factor 18, putative
- PF3D7_0923000: DNA-directed RNA polymerase II subunit RPB3
- PF3D7_0923200: nitric oxide synthase, putative
- PF3D7_0923900: polyadenylate-binding protein 2, putative
- PF3D7_0925200: ribosomal RNA-processing protein 8, putative
- PF3D7_0925700: histone deacetylase 1
- PF3D7_0926900: replication termination factor, putative
- PF3D7_0929200: RNA-binding protein, putative
- PF3D7_0929400: high molecular weight rhoptry protein 2
- PF3D7_0930300: merozoite surface protein 1
- PF3D7_0931000: elongation factor Tu, putative
- PF3D7_0932200: profilin
- PF3D7_0932300: M18 aspartyl aminopeptidase
- PF3D7_0933000: cstf domain-containing protein, putative
- PF3D7_0933500: gamma-tubulin complex component, putative
- PF3D7_0934500: V-type proton ATPase subunit E, putative
- PF3D7_0934800: cAMP-dependent protein kinase catalytic subunit
- PF3D7_0935000: U2 small nuclear ribonucleoprotein B'', putative
- PF3D7_0935800: cytoadherence linked asexual protein 9
- PF3D7_0936300: ring-exported protein 3
- PF3D7_0936800: Plasmodium exported protein (PHISTc), unknown function
- PF3D7_1002400: transformer-2 protein homolog beta, putative
- PF3D7_1003300: N-terminal acetyltransferase A complex catalytic subunit ARD1, putative
- PF3D7_1003500: 40S ribosomal protein S20e, putative
- PF3D7_1003600: inner membrane complex protein 1c, putative
- PF3D7_1004000: 60S ribosomal protein L13, putative
- PF3D7_1004300: E3 ubiquitin-protein ligase, putative
- PF3D7_1004400: RNA-binding protein, putative
- PF3D7_1006200: DNA/RNA-binding protein Alba 3
- PF3D7_1006800: G-strand-binding protein 2
- PF3D7_1007200: rho GTPase-activating protein, putative
- PF3D7_1007900: eukaryotic translation initiation factor 3 subunit d, putative
- PF3D7_1008000: histone deacetylase 2
- PF3D7_1008400: 26S protease regulatory subunit 4, putative
- PF3D7_1008700: tubulin beta chain
- PF3D7_1008800: nucleolar protein 5, putative
- PF3D7_1008900: adenylate kinase
- PF3D7_1010700: dolichyl-phosphate-mannose-protein mannosyltransferase, putative
- PF3D7_1011800: PRE-binding protein
- PF3D7_1014600: transcriptional coactivator ADA2
- PF3D7_1015200: cysteine--tRNA ligase, putative
- PF3D7_1015300: methionine aminopeptidase 1b, putative
- PF3D7_1015600: heat shock protein 60
- PF3D7_1015900: enolase
- PF3D7_1016300: glycophorin binding protein
- PF3D7_1017000: DNA polymerase delta catalytic subunit
- PF3D7_1017900: 26S proteasome regulatory subunit p55, putative
- PF3D7_1018200: serine/threonine protein phosphatase 8, putative
- PF3D7_1019000: eukaryotic translation initiation factor subunit eIF2A, putative
- PF3D7_1019900: autophagy-related protein 8
- PF3D7_1020700: histone acetyltransferase, putative
- PF3D7_1021900: PHAX domain-containing protein
- PF3D7_1022000: RNA-binding protein uis12, putative
- PF3D7_1022400: serine/arginine-rich splicing factor 4
- PF3D7_1026800: 40S ribosomal protein S2
- PF3D7_1027300: peroxiredoxin merozoite capping protein 1
- PF3D7_1027700: centrin-3
- PF3D7_1027800: 60S ribosomal protein L3
- PF3D7_1028300: rRNA-processing protein EBP2, putative
- PF3D7_1032100: mRNA-decapping enzyme subunit 1, putative
- PF3D7_1033400: haloacid dehalogenase-like hydrolase
- PF3D7_1033600: pre-mRNA-splicing factor cef1, putative
- PF3D7_1033700: bromodomain protein 2
- PF3D7_1037700: enhancer of rudimentary homolog, putative
- PF3D7_1038000: antigen UB05
- PF3D7_1103100: 60S acidic ribosomal protein P1, putative
- PF3D7_1103600: actin-like protein, putative
- PF3D7_1103700: casein kinase II beta chain
- PF3D7_1103800: CCR4-NOT transcription complex subunit not1-g, putative
- PF3D7_1104000: phenylalanine--tRNA ligase beta subunit
- PF3D7_1104200: chromatin remodeling protein
- PF3D7_1105400: 40S ribosomal protein S4, putative
- PF3D7_1106000: RuvB-like helicase 2
- PF3D7_1107000: U6 snRNA-associated Sm-like protein LSm4, putative
- PF3D7_1107300: polyadenylate-binding protein-interacting protein 1, putative
- PF3D7_1107700: pescadillo homolog

Pathway name: Nuclear proteome (part 1 of 2)

Category: Physiology > Other organelles
